Withaferin A and Its Derivatives in the Management of Alzheimer’s Disease: Recent Trends and Future Perspectives
Role of Withaferin A and Its Derivatives in the Management of Alzheimer’s Disease: Recent Trends and Future Perspectives. Rajib Das, et al. Molecules. 2021 Jun;26(12):3696. PMC8234716, F2

Schematic representation showing the target sites of WA action in amyloidogenic pathway that leads to AD. WA inhibits NF-κB signaling (right side). WA regulates several kinase-signaling pathways such as AKT and JAK/STAT. Abbreviations: APP: amyloid precursor protein; Aβ: β-amyloid; TLR: Toll-like receptor; LPS: lipopolysaccharides; IKK: IκB kinase; TNF-α: tumor necrosis factor-α; IL-1β: interleukin-1β; MAP3K7)/TAK1: mitogen-activated protein kinase 7 (MAP3K7)/(TAK1); NF-κB: nuclear factor kappa B; U: ubiquinone; JAK: Janus kinase; STAT: signal transducers and activators of transcription; PTEN: phosphatase and tensin homolog; PDK1: phosphoinositide-dependent kinase-1; AD: Alzheimer disease; WA: withaferin A.

Automatic matches of the figure's words to Homo sapiens gene names (unchecked): PTEN, PDK1, STAT1, STAT3, IL18
